MNXR115831: amine transaminase

Reaction: an aliphatic alpha,omega-diamine (MNXM10622) + 2-oxoglutarate (MNXM1368744) = Aliphatic-Omega-Amino-Aldehydes (MNXM15801) + L-glutamate (MNXM741173)
Not balanced or not checked.
Compounds:
- an aliphatic alpha,omega-diamine (MNXM10622; metacycM:Aliphatic-Alpha-Omega-Diamines)
- 2-oxoglutarate (MNXM1368744; chebi:16810), C5H4O5, charge -2, SMILES O=C([O-])CCC(=O)C(=O)[O-]
- Aliphatic-Omega-Amino-Aldehydes (MNXM15801; metacycM:Aliphatic-Omega-Amino-Aldehydes)
- L-glutamate (MNXM741173; chebi:29985), C5H8NO4, charge -1, SMILES [NH3+][C@@H](CCC(=O)[O-])C(=O)[O-]
EC numbers: 2.6.1.29 (diamine transaminase)

The same reaction in each source database:
- MetaCyc DIAMTRANSAM-RXN: an aliphatic alpha,omega-diamine + 2-oxoglutarate <=> Aliphatic-Omega-Amino-Aldehydes + L-glutamate
- ModelSEED rxn19473 (amine transaminase; DIAMTRANSAM-RXN.c; amine-ketoacid transaminase; diamine aminotransferase; diamine transaminase; diamine-ketoglutaric transaminase; diamine:2-oxoglutarate aminotransferase): 2-Oxoglutarate + Aliphatic-Alpha-Omega-Diamines = L-Glutamate + Aliphatic-Omega-Amino-Aldehydes
